Pathway figure: Annexin-A1 Tripeptide Attenuates Surgery-Induced Neuroinflammation and Memory Deficits Through Regulation the NLRP3 Inflammasome
Paper: Annexin-A1 Tripeptide Attenuates Surgery-Induced Neuroinflammation and Memory Deficits Through Regulation the NLRP3 Inflammasome. Zhiquan Zhang, et al. Front Immunol. 2022;13:856254. PMC9120413, F7
Automatic matches of the figure's words to Homo sapiens gene names (unchecked): MYD88, NLRP3, IL1B, ANXA1

Caption: Proposed NLPR3 signaling mechanism in postoperative neuroinflammation. Aseptic surgical trauma induces a cytokine storm that engages several pattern recognition receptors (PRRs), including the interlukin-1 (IL-1) receptor. Downstream signaling from these receptors relies on adaptor proteins such as MyD88, which eventually activates NF-κB to perpetuate the inflammatory response. Parallel to this process, surgery also elevated levels of ATP in the hippocampus. In combination with NF-κB activation this induced the NLRP3 inflammasome and ASC specks formation in microglia, thus contributing to postoperative neuroinflammation. Surgery also impaired the expression of hippocampal Annexin-A1 (ANXA1) that is critically involved in inflammation-resolution and can be regulated through our biomimetic peptide. Within this framework we found that treatment with ANXA1sp regulated NLRP3 expression and levels of IL-1β postoperatively. Given the established elevation of IL-1β in preclinical and clinical biofluids of subjects with postoperative neurocognitive disorders, harnessing this pathway may provide safer strategies to treat ensuing neuroinflammation.
